Target: METTL17
Organism: Homo sapiens
Identifier: Q9H7H0
Protein name: Ribosome assembly protein METTL17, mitochondrial

Regulation collected from pathway and interaction resources:
AR (Androgen receptor) regulates transcription of METTL17 [HTRIdb; PMID 20610535]
Binding partners, no direction known: ATXN1 [HPRD, SPIKE; PMID 16713569, 17145710]; CALCOCO2 [HINT, IntAct; PMID 26871637, 25416956, 29892012]; CBY2 [HINT, IntAct; PMID 26871637, 25416956, 29892012]; CEP70 [HINT, IntAct; PMID 26871637, 25416956, 29892012]; KRT40 [HINT, IntAct; PMID 26871637, 25416956, 29892012]; MDFI [HINT, HPRD, HuRI, IntAct, SPIKE; PMID 26871637, 16189514, 29892012, 32296183, 17145710]; MID2 [HINT, HuRI, IntAct; PMID 26871637, 25416956]; PNMA1 [HINT, HuRI, IntAct; PMID 26871637, 25416956, 29892012, 32296183]; TRAF1 [HINT, IntAct; PMID 26871637, 25416956, 29892012]

Intercellular roles and location: intracellular